CRL4-AMBRA1 E3 ubiquitin ligase complex, CUL4A variant
Organism: Homo sapiens
Complex Portal accession: CPX-2797
Also called: CRL4(AMBRA1); DCX(AMBRA1)
Assembly: Heterotetramer

E3 ubiquitin ligase which catalyzes the transfer of ubiquitin from an E2 enzyme to a substrate bound to a substrate receptor AMBRA1. The complex is active in the regulation of the transition from G1 to S cell phase, binding and ubiquitinating phosphorylated Cyclin-D (CCND1 (P24385), CCND2 (P30279) and CCND3 (P30281)),

Properties: The cullin protein (CUL4A/B) acts as an assembly factor that provides a scaffold for assembly of a RING box-domain protein (RBX1), the adaptor protein (DDB1) and a substrate receptor known as a DCAFs (DDB1 and Cullin4-Associated Factor) recruited by DDB1 which in turn recognize specific substrate proteins for ubiquitination. DDB1 uses one of its three beta-propeller domains to anchor to the N-terminal region of CUL4 whilst the other two form an interwoven double-propeller U-shaped fold which provide a binding surface for DCAF proteins.

Gene Ontology: ubiquitin protein ligase activity (GO:0061630); regulation of cell cycle phase transition (GO:1901987); ubiquitin binding (GO:0043130); Cul4A-RING E3 ubiquitin ligase complex (GO:0031464)

Components:
- RBX1 (E3 ubiquitin-protein ligase RBX1, UniProt P62877), 1 copy
- CUL4A (Cullin-4A, UniProt Q13619), 1 copy
- DDB1 (DNA damage-binding protein 1, UniProt Q16531), 1 copy
- AMBRA1 (Activating molecule in BECN1-regulated autophagy protein 1, UniProt Q9C0C7), 1 copy

EC: 2.3.2.27
Evidence: biological system reconstruction evidence based on inference from background scientific knowledge used in manual assertion (ECO:0005547)
References: PMID 25499913, PMID 33854239